# Anhydro-N-acetylmuramic acid kinase (anmK, b1640, UniProt P77570); also called AnhMurNAc kinase

Organism: Escherichia coli K-12 MG1655
EC: 2.7.1.170
General function: Involved in ATP binding
Specific function: Catalyzes the specific phosphorylation of 1,6-anhydro-N- acetylmuramic acid (anhMurNAc) with the simultaneous cleavage of the 1,6-anhydro ring, generating MurNAc-6-P. Is required for the utilization of anhMurNAc either imported from the medium or derived from its own cell wall murein, and thus plays a role in cell wall recycling

## Reactions
Adenosine triphosphate + Water + 1,6-Anhydro-N-acetylmuramate <=> Adenosine diphosphate + MurNAc-6-P + ADP
anhydro-n-acetylmuramic acid + Adenosine triphosphate + Water => N-Acetylmuramate 6-phosphate + ADP + Hydrogen ion

## Pathways
1,6-anhydro-N-acetylmuramic acid recycling (PW002064); Amino sugar and nucleotide sugar metabolism III (PW000895)

## Metabolites
1,6-Anhydro-N-acetyl-beta-muramate; 1,6-Anhydro-N-acetylmuramate; Adenosine triphosphate; ADP; Hydrogen ion; MurNAc-6-P; N-Acetylmuramate 6-phosphate; N-Acetylmuramic acid 6-phosphate; Water

## Gene Ontology
Function: adenyl nucleotide binding; adenyl ribonucleotide binding; ATP binding; binding; catalytic activity; nucleoside binding; phosphotransferase activity, alcohol group as acceptor; purine nucleoside binding; transferase activity; transferase activity, transferring phosphorus-containing groups
Process: alcohol metabolic process; amino sugar metabolic process; aminoglycan metabolic process; carbohydrate metabolic process; glycosaminoglycan metabolic process; metabolic process; monosaccharide metabolic process; peptidoglycan metabolic process; peptidoglycan turnover; polysaccharide metabolic process; primary metabolic process; small molecule metabolic process

## References
PMID 9097039, PMID 9278503, PMID 16738553, PMID 16452451, PMID 15901686